EC 1.14.14.178: steroid 22S-hydroxylase (BRENDA)
KEGG pathways: Biosynthesis of secondary metabolites; Brassinosteroid biosynthesis
MetaCyc pathways: brassinolide biosynthesis I; brassinolide biosynthesis II

Ohnishi, T.; Watanabe, B.; Sakata, K.; Mizutani, M. CYP724B2 and CYP90B3 function in the early C-22 hydroxylation steps of brassinosteroid biosynthetic pathway in tomato (2006), Biosci. Biotechnol. Biochem., 70, 2071-2080.
Organisms: Solanum lycopersicum
Protein: CYP724B2 (A0ZS62), CYP90B3 (A0ZS63) (CYP724B2 (A0ZS62): cv. Momotarou; CYP90B3 (A0ZS63): cv. Momotarou)
Natural substrates and products: CYP724B2 function in the early steps of C-22 hydroxylation of brassinosteroid biosynthesis
Substrates and products: (24R)-ergost-4-en-3-one + NADPH + H+ + O2 -> (22S,24R)-22-hydroxy-ergost-4-en-3-one + NADP+ + H2O (17% of the activity with campesterol); (24R)-ergost-4-en-3-one + NADPH + H+ + O2 -> (22S,24R)-22-hydroxy-ergost-4-en-3-one + NADP+ + H2O (7.9% of the activity with campesterol); campesterol + NADPH + H+ + O2 -> (22S)-22-hydroxycampesterol + NADP+ + H2O (best substrate); the enzyme catalyzes C-22 hydroxylation of (14R)-5alpha-ergostan-3-one and campestanol at a trace level
Cofactors: cytochrome P450; NADPH
Localisation: microsome
Source tissue: flower; fruit (transcript in mature fruit and in immature fruit); fruit (transcript in mature fruit, no transcript detected in immature fruit); leaf (young); seedling
Subunits: x * 56000, SDS-PAGE; x * 55000, SDS-PAGE
Molecular weight: 55000 Da (x * 55000, SDS-PAGE); 56000 Da (x * 56000, SDS-PAGE)
Cloning: expression in insect cell using a baculovirus expression system
Names used: CYP724B2; CYP90B3

Asami, T.; Mizutani, M.; Fujioka, S.; Goda, H.; Min, Y.K.; Shimada, Y.; Nakano, T.; Takatsuto, S.; Matsuyama, T.; Nagata, N.; Sakata, K.; Yoshida, S. Selective interaction of triazole derivatives with DWF4, a cytochrome P450 monooxygenase of the brassinosteroid biosynthetic pathway, correlates with brassinosteroid deficiency in planta (2001), J. Biol. Chem., 276, 25687-25691.
Organisms: Arabidopsis thaliana
Cofactors: cytochrome P450
Metals and ions: Iron (heme iron)
Inhibitors (-): bitertanol (i.e. 2,3,3-trimethyl-1-biphenyl4-yloxy-1-(1H-1,2,4-triazol-1-yl)butan-2-ol, Kd value is 0.0467 mM); brassinazole (addition of brassinazole to the DWF4 protein induces a type II absorbance shift of the heme Soret band from 416 to 421 nm indicative of direct coordination of the triazole group of the brassinazole to the heme iron of DWF4. Kd value for brassinazole is 0.000001 M); Brz117 (i.e. 4-(3-methoxyphenyl)-2-phenyl-3-(1H-1,2,4-triazol-1-yl)butan-2-ol, Kd value is 0.0117 mM); difenoconazole (Kd value is 0.0453 mM)
Cloning: expression in Escherichia coli
Names used: Dwf4

Kappler, C.; Kabbouh, M.; Hetru, C.; Durst, F.; Hoffmann, J.A. Characterization of three hydroxylases involved in the final steps of biosynthesis of the steroid hormone ecdysone in Locusta migratoria (Insecta, Orthoptera) (1988), J. Steroid Biochem., 31, 891-898.
Organisms: Locusta migratoria
Substrates and products: 2,22-dideoxyecdysone + NADPH + H+ + O2 -> ? + NADP+ + H2O
Cofactors: NADH (20% of the efficiency of NADPH plus a regenerating system); NADPH
Inhibitors (-): 2,22,25-trideoxyecdysone (competitive); 2-deoxyecdysone (competitive); ecdysone (competitive)
Ki: 0.003 mM for 2,22,25-trideoxyecdysone (pH 7.2, 37°C); 0.006 mM for 2-deoxyecdysone (pH 7.2, 37°C); 0.007 mM for ecdysone (pH 7.2, 37°C)
KM: 0.0015 mM for 2,22-dideoxyecdysone (pH 7.2, 37°C)
pH optimum: 7.2
Temperature optimum: 37 °C

Fujita, S.; Ohnishi, T.; Watanabe, B.; Yokota, T.; Takatsuto, S.; Fujioka, S.; Yoshida, S.; Sakata, K.; Mizutani, M. Arabidopsis CYP90B1 catalyses the early C-22 hydroxylation of C27, C28 and C29 sterols (2006), Plant J., 45, 765-774.
Organisms: Arabidopsis thaliana
Protein: isoform CYP90B1, i.e. Dwf4
Substrates and products: campestanol + NADPH + H+ + O2 -> 6-deoxocathasterone + NADP+ + H2O (catalytic efficiency for campesterol is 325 times greater than for campestanol. 17% of the activity with cholesterol); campesterol + NADPH + H+ + O2 -> 22alpha-hydroxycampesterol + NADP+ + H2O (catalytic efficiency for campesterol is 325 times greater than for campestanol. 76.9% of the activity with cholesterol); cholestanol + NADPH + H+ + O2 -> 22-hydroxy-cholestanol + NADP+ + H2O (product: 29% of the activity with cholesterol); cholesterol + NADPH + H+ + O2 -> 22-hydroxy-cholesterol + NADP+ + H2O; substrates with a double bond at positions C5 and C6 are preferred substrates; sitosterol + NADPH + H+ + O2 -> 22-hydroxy-sitosterol + NADP+ + H2O (poor substrate. 10.7% of the activity with cholesterol)
KM: 0.00035 mM for campesterol (pH 7.25, 30°C); 0.003 mM for campestanol (pH 7.25, 30°C)
kcat: 0.00082 s-1 for campestanol (pH 7.25, 30°C); 0.03 s-1 for campesterol (pH 7.25, 30°C)
Cloning: expression in Escherichia coli
Names used: CYP90B1

Sekimata, K.; Ohnishi, T.; Mizutani, M.; Todoroki, Y.; Han, S.Y.; Uzawa, J.; Fujioka, S.; Yoneyama, K.; Takeuchi, Y.; Takatsuto, S.; Sakata, K.; Yoshida, S.; Asami, T. Brz220 interacts with DWF4, a cytochrome P450 monooxygenase in brassinosteroid biosynthesis, and exerts biological activity (2008), Biosci. Biotechnol. Biochem., 72, 7-12.
Organisms: Arabidopsis thaliana
Protein: CYP90B1 (O64989) (ecotype Columbia)
Inhibitors (-): (2RS,4RS)-1-[4-propyl-2-(4-trifluoromethylphenyl)-1,3-dioxolan-2-ylmethyl]-1H-1,2,4-triazole (DWF4 is the target site of Brz220 in Arabidopsis. Arabidopsis thaliana treated with 2RS,4RS-1-[4-propyl-2-(4-trifluoromethylphenyl)-1,3-dioxane-2-ylmethyl]-1H-1,2,4-triazole shows a dwarf phenotype)
Names used: Dwf4

Choe, S.; Dilkes, B.P.; Fujioka, S.; Takatsuto, S.; Sakurai, A.; Feldmann, K.A. The DWF4 gene of Arabidopsis encodes a cytochrome P450 that mediates multiple 22alpha-hydroxylation steps in brassinosteroid biosynthesis (1998), Plant Cell, 10, 231-243.
Organisms: Arabidopsis thaliana
Protein: CYP90B1 (O64989)
Natural substrates and products: only 22alpha-hydroxylated brassinosteroids rescue the dwf4 phenotype, confirming that DWF4 acts as a 22alpha-hydroxylase
Names used: Dwf4

Choe, S.; Fujioka, S.; Noguchi, T.; Takatsuto, S.; Yoshida, S.; Feldmann, K.A. Overexpression of DWARF4 in the brassinosteroid biosynthetic pathway results in increased vegetative growth and seed yield in Arabidopsis (2001), Plant J., 26, 573-582.
Organisms: Arabidopsis thaliana
Protein: CYP90B1 (O64989)
Natural substrates and products: Arabidopsis plants ectopically overexpressing DWF4 (AOD4) are generated, using the cauliflower mosaic virus 35S promoter, and their phenotypes are characterized. The hypocotyl length of both light and dark-grown AOD4 seedlings is increased dramatically as compared to wild type. At maturity, inflorescence height increases >35% in AOD4 lines and >14% in tobacco DWF4 overexpressing lines (TOD4), relative to controls. The total number of branches and siliques increased more than twofold in AOD4 plants, leading to a 59% increase in the number of seeds produced
Source tissue: seedling
Cloning: Arabidopsis plants ectopically overexpressing DWF4 (AOD4) are generated, using the cauliflower mosaic virus 35S promoter, and their phenotypes are characterized. The hypocotyl length of both light and dark-grown AOD4 seedlings is increased dramatically as compared to wild type. At maturity, inflorescence height increases >35% in AOD4 lines and >14% in tobacco DWF4 overexpressing lines (TOD4), relative to controls. The total number of branches and siliques increased more than twofold in AOD4 plants, leading to a 59% increase in the number of seeds produced
Application: agriculture (it will be possible to control plant growth by engineering DWF4 transcription in plants)
Names used: AOD4; DWARF4

Shimada, Y.; Goda, H.; Nakamura, A.; Takatsuto, S.; Fujioka, S.; Yoshida, S. Organ-specific expression of brassinosteroid-biosynthetic genes and distribution of endogenous brassinosteroids in Arabidopsis (2003), Plant Physiol., 131, 287-297.
Organisms: Arabidopsis thaliana
Protein: CYP90B1 (O64989)
Natural substrates and products: the 22-hydroxylation step is one of the rate-limiting steps in brassinosteroid biosynthesis
Source tissue: shoot (DWF4 expression is highest in apical shoots, and high in siliques. The expression of DWF4 in roots is comparable with that in shoots); silique (DWF4 expression is highest in apical shoots, and high in siliques. The expression of DWF4 in roots is comparable with that in shoots)
Names used: DWARF4; Dwf4

Kim, H.B.; Kwon, M.; Ryu, H.; Fujioka. S.; Takatsuto, S.; Yoshida, S.; An, C.S.; Lee, I.; Hwang, I.; Choe, S. The regulation of DWARF4 expression is likely a critical mechanism in maintaining the homeostasis of bioactive brassinosteroids in Arabidopsis (2006), Plant Physiol., 140, 548-557.
Organisms: Arabidopsis thaliana
Protein: CYP90B1 (O64989)
Natural substrates and products: the regulation of DWARF4 expression is likely a critical mechanism in maintaining the homeostasis of bioactive brassinosteroids in Arabidopsis
Source tissue: root (DWF4 transcripts accumulate in the actively growing tissues, such as root, shoot apices with floral clusters, joint tissues of root and shoot, and dark-grown seedlings); shoot (DWF4 transcripts accumulate in the actively growing tissues, such as root, shoot apices with floral clusters, joint tissues of root and shoot, and dark-grown seedlings)
Names used: DWARF4; Dwf4

Ren, C.; Han, C.; Peng, W.; Huang, Y.; Peng, Z.; Xiong, X.; Zhu, Q.; Gao, B.; Xie, D. A leaky mutation in DWARF4 reveals an antagonistic role of brassinosteroid in the inhibition of root growth by jasmonate in Arabidopsis (2009), Plant Physiol., 151, 1412-1420.
Organisms: Arabidopsis thaliana
Protein: CYP90B1 (O64989)
Natural substrates and products: DWF4 is down-regulated by jasmonate and is located downstream of COI1 in the jasmonate-signaling pathway
Names used: Dwf4

Yoshimitsu, Y.; Tanaka, K.; Fukuda, W.; Asami, T.; Yoshida, S.; Hayashi, K.; Kamiya, Y.; Jikumaru, Y.; Shigeta, T.; Nakamura, Y.; Matsuo, T.; Okamoto, S. Transcription of DWARF4 plays a crucial role in auxin-regulated root elongation in addition to brassinosteroid homeostasis in Arabidopsis thaliana (2011), PLoS ONE, 6, e23851.
Organisms: Arabidopsis thaliana
Protein: CYP90B1 (O64989) (gene DWARF4 or DWF4)
Function: metabolism (the expression of DWARF4, which encodes a C-22 hydroxylase, is crucial for brassinosteroid biosynthesis and for the feedback control of endogenous brassinosteroid levels. The amount of the DWF4 mRNA precursor either decreases or increases, similarly with its mature form, in response to an exogenously applied bioactive brassinosteroid, brassinolide, and a brassinosteroid biosynthesis inhibitor, brassinazole, respectively. Brassinosteroids act positively on root elongation under the control of auxin); physiological function (the expression of DWARF4, which encodes a C-22 hydroxylase, is crucial for brassinosteroid biosynthesis and for the feedback control of endogenous brassinosteroid levels. DWF4 transcription plays an important role in the brassinosteroid-auxin crosstalk associated with root elongation, in addition to its role in brassinosteroid homeostasis)
Expression: down-regulated (downregulation of enzyme expression by brassinosteroid biosynthesis inhibitor brassinazole); up-regulated (upreguation by bioactive brassinosteroid, brassinolide)
Source tissue: root (both primary and lateral roots)
Variants: construction of DWF4::GUS plants, enzyme expression patterns in response to brassinazole and brassinolide in roots, overview
Cloning: gene DWF4, semi-quantitative reverse-transcriptase PCR expression analysis
Names used: C-22 hydroxylase

Asami, T.; Mizutani, M.; Shimada, Y.; Goda, H.; Kitahata, N.; Sekimata, K.; Han, S.; Fujioka, S.; Takatsuto, S.; Sakata, K.; Yoshida, S. Triadimefon, a fungicidal triazole-type P450 inhibitor, induces brassinosteroid deficiency-like phenotypes in plants and binds to DWF4 protein in the brassinosteroid biosynthesis pathway (2003), Biochem. J., 369, 71-76 .
Organisms: Arabidopsis thaliana
Protein: ecotype Columbia
Inhibitors (-): triadimefon
Cloning: expressed in Escherichia coli JM109 cells
Names used: Dwf4

Si, J.; Sun, Y.; Wang, L.; Qin, Y.; Wang, C.; Wang, X. Functional analyses of Populus euphratica brassinosteroid biosynthesis enzyme genes DWF4 (PeDWF4) and CPD (PeCPD) in the regulation of growth and development of Arabidopsis thaliana (2016), J. Biosci., 41, 727-742 .
Organisms: Populus euphratica
Protein: DWF4 (G8D3C4)
Function: physiological function (the enzyme plays a role in regulation of plant growth and development)
Cloning: expressed in Arabidopsis thaliana
Names used: Dwf4

Zhang, R.; Xia, X.; Lindsey, K.; da Rocha, P.S. Functional complementation of dwf4 mutants of Arabidopsis by overexpression of CYP724A1 (2012), J. Plant Physiol., 169, 421-428 .
Organisms: Arabidopsis thaliana
Protein: ecotypes C24 and Col-0
Natural substrates and products: a C28 steroid + [reduced NADPH-hemoprotein reductase] + O2 -> a (22S)-22-hydroxy-C28-steroid + [oxidized NADPH-hemoprotein reductase] + H2O
Function: malfunction (enzyme null mutants show severe symptoms of brassinosteroid deficiency)
Names used: BR C-22 hydroxylase; CYP724A1; CYP90B1; Dwf4

Guo, Z.; Fujioka, S.; Blancaflor, E.B.; Miao, S.; Gou, X.; Li, J. TCP1 modulates brassinosteroid biosynthesis by regulating the expression of the key biosynthetic gene DWARF4 in Arabidopsis thaliana (2010), Plant Cell, 22, 1161-1173 .
Organisms: Arabidopsis thaliana
Protein: CYP90B1 (O64989) (ecotype WS2)
Substrates and products: 6-oxocampestanol + [reduced NADPH-hemoprotein reductase] + O2 -> cathasterone + [oxidized NADPH-hemoprotein reductase] + H2O; campestanol + [reduced NADPH-hemoprotein reductase] + O2 -> 6-deoxocathasterone + [oxidized [ADPH-hemoprotein reductase] + H2O; campesterol + [reduced NADPH-hemoprotein reductase] + O2 -> (22S)-22-hydroxycampesterol + [oxidized NADPH-hemoprotein reductase] + H2O
Function: metabolism (key enzyme in the brassisteroid biosynthesis pathway)
Expression: up-regulated (enzyme expression level is positively regulated by the transcription factor TCP1)
Names used: DWARF4; Dwf4

Sakaguchi, J.; Matsushita, T.; Watanabe, Y. DWARF4 accumulation in root tips is enhanced via blue light perception by cryptochromes (2019), Plant Cell Environ., 42, 1615-1629 .
Organisms: Arabidopsis thaliana
Protein: ecotype Col-0
Natural substrates and products: a C28 steroid + [reduced NADPH-hemoprotein reductase] + O2 -> a (22S)-22-hydroxy-C28-steroid + [oxidized NADPH-hemoprotein reductase] + H2O
Expression: up-regulated (white light and monochromatic blue LED light perception in above ground tissues triggers enzyme accumulation in root tips)
Source tissue: root tip
Names used: CYP90B1; DWARF4; Dwf4

Liu, T.; Zhang, J.; Wang, M.; Wang, Z.; Li, G.; Qu, L.; Wang, G. Expression and functional analysis of ZmDWF4, an ortholog of Arabidopsis DWF4 from maize (Zea mays L.) (2007), Plant Cell Rep., 26, 2091-2099 .
Organisms: Zea mays
Function: metabolism (the enzyme is responsible for brassinosteroid biosynthesis in maize); physiological function (enzyme over-expression in wild type Arabidopsis enhances the height of inflorescence stems, number of branches and productivity of seeds)
Expression: down-regulated (the enzyme is downregulated almost 10times in 3 h after brassinolide treatment); no significant expression change is observed after the treatment with abscisic acid, 1-aminocyclopropane-1-carboxylic acid, gibberellin, jasmonic acid, indole-3-acetic acid, and cytokinin; up-regulated (during seed germination, the enzyme is mainly expressed in the embryo roots and its expression level increases linearly with the length of embryo roots from the apex)
Source tissue: corn silk (lowest expression in silks during flowering stage); leaf (highest expression in husk leaves during flowering stage); root; seedling; shoot
Subunits: x * 57600, calculated from amino acid sequence
pI: 9.5 (calculated from amino acid sequence)
Cloning: expressed in Arabidopsis thaliana
Names used: C-22 hydroxylase; CYP90B1; Dwf4

Kim, B.; Fujioka, S.; Kwon, M.; Jeon, J.; Choe, S. Arabidopsis brassinosteroid-overproducing gulliver3-D/dwarf4-D mutants exhibit altered responses to jasmonic acid and pathogen (2013), Plant Cell Rep., 32, 1139-1149 .
Organisms: Arabidopsis thaliana
Protein: CYP90B1 (O64989)
Substrates and products: 6-oxocampestanol + [reduced NADPH-hemoprotein reductase] + O2 -> cathasterone + [oxidized NADPH-hemoprotein reductase] + H2O; campestanol + [reduced NADPH-hemoprotein reductase] + O2 -> 6-deoxocathasterone + [oxidized NADPH-hemoprotein reductase] + H2O
Function: malfunction (dwf4-5D mutants display reduced sensitivity to methyl jasmonate and exhibit increased susceptibility to Pseudomonas syringae)
Expression: down-regulated (jasmonate represses the expression of the enzyme gene); up-regulated (auxin stimulates the expression of the enzyme gene)
Source tissue: root; shoot
Names used: CYP90B1; DWARF4; Dwf4

Zhou, X.; Zhang, N.; Yang, J.; Tang, X.; Wen, Y.; Si, H. Functional analysis of StDWF4 gene in response to salt stress in potato (2018), Plant Physiol. Biochem., 125, 63-73 .
Organisms: Solanum tuberosum
Protein: LOC102603786 (M1B747) (cultivar Zihuabai)
Function: physiological function (the enzyme plays an important role in potato plant respone to salt stress. The overexpressing of enzyme in potato plantlets can enhance the salt resistance by alleviating the negative effects of salt-stress)
Source tissue: leaf; root; stem
Names used: C-22 hydroxylase; DWARF4; Dwf4

An, J.; Guo, Z.; Gou, X.; Li, J. TCP1 positively regulates the expression of DWF4 in Arabidopsis thaliana (2011), Plant Signal. Behav., 6, 1117-1118 .
Organisms: Arabidopsis thaliana
Expression: up-regulated (overexpression of TCP1 directly upregulates the expression of the enzyme)
Names used: Dwf4

Sahni, S.; Prasad, B.; Liu, Q.; Grbic, V.; Sharpe, A.; Singh, S.; Krishna, P. Overexpression of the brassinosteroid biosynthetic gene DWF4 in Brassica napus simultaneously increases seed yield and stress tolerance (2016), Sci. Rep., 6, 28298 .
Organisms: Arabidopsis thaliana
Function: physiological function (transgenic Brassica napus plants, in comparison to wild type, display increased seed yield leading to increased overall oil content per plant, higher root biomass and root length, significantly better tolerance to dehydration and heat stress, and enhanced resistance to necrotrophic fungal pathogens Leptosphaeria maculans and Sclerotinia sclerotiorum)
Cloning: expressed in Brassica napus
Names used: C-22 hydroxylase; Dwf4

Shen, Y.; Li, Y.; Xu, D.; Yang, C.; Li, C.; Luo, K. Molecular cloning and characterization of a brassinosteroid biosynthesis-related gene PtoDWF4 from Populus tomentosa (2018), Tree Physiol., 38, 1424-1436 .
Organisms: Populus tomentosa
Protein: clone 741
Function: physiological function (the enzyme plays a positive role in improving growth rate and elevating biomass production in poplar. Enzyme overexpression in poplar promotes growth rate and biomass yield, increases area and cell layers of xylem. Transgenic plants show a significant increase in plant height and stem diameter compared with the wild type)
Source tissue: leaf (young and mature leaves); phloem; root (low expression); stem; xylem (highest expression)
Subunits: x * 55200, calculated from amino acid sequence
pI: 9.1 (calculated from amino acid sequence)
Names used: Dwf4